# XP-102
Type: synthetic organic

Targets:
- B-Raf proto-oncogene, serine/threonine kinase [BRAF] (inhibitor, binding; pKd 9.5; human; PMID 32223235)
- B-Raf proto-oncogene, serine/threonine kinase [BRAF] (inhibitor, binding; pKd 8.2; human; PMID 26916115)
- B-Raf proto-oncogene, serine/threonine kinase [BRAF] (inhibitor, binding; pKd 9.4; human; PMID 32223235)
- Raf-1 proto-oncogene, serine/threonine kinase [RAF1] (inhibitor, binding; pKd 8.5; human; PMID 26916115)